UBE2I (Homo sapiens): relations recorded in Comparative Toxicogenomics Database
This database curates links between chemicals and genes. Its gene-to-gene pairs are inferred by rule, often only because both genes are linked to the same chemical, so the cited papers may not show a direct effect.

UBE2I catalyses a step that precedes the step catalysed by ABCA1 [PMID 20372816, 33677747]; ABCG1 [PMID 20372816, 33677747]; APOA1 [PMID 12531903, 20056921, 33677747]; CES1 [PMID 8049197, 11015575, 12773168, 33677747]; CYP11A1 [PMID 10888668, 11226075, 16054388, 16199348, 19900470, 33677747]; CYP27A1 [PMID 8078928, 8443234, 8496670, 9215552, 9660774, 11408283 and 9 more]; CYP3A4 [PMID 33677747]; CYP46A1 [PMID 14640697, 19286353, 33677747]; CYP7A1 [PMID 1175606, 7925343, 11013305, 12700418, 15696852, 33677747]; FGFR4 [PMID 15750181, 33677747]; LCAT [PMID 4847537, 33677747]; NPC1 [PMID 16174794, 33677747]; TMEM97 [PMID 18070364, 33677747].
UBE2I changes the state of CASP3 [PMID 28275691, 33677747, 35385781]; CLEC4E [PMID 26296894, 33677747]; NR1I3 [PMID 16051528, 33677747]; PML [PMID 20378816]; PPARA [PMID 11779144, 33677747]; PTK2 [PMID 33677747, 35385781]; RXRA [PMID 11779144, 33677747]; SREBF1 [PMID 27324795, 33677747]; SREBF2 [PMID 27324795, 33677747]; VDR [PMID 16051528, 33677747].
UBE2I controls consumption of desmosterol [PMID 33677747].
UBE2I controls expression of ACTA2 [PMID 32240679]; ADIPOQ [PMID 32240679]; BAX [PMID 33677747]; DDIT3 [PMID 33677747]; HMGCR [PMID 33677747]; HSPA5 [PMID 33677747]; LDLR [PMID 33677747]; PML [PMID 32240679]; SMAD2 [PMID 32240679]; SUMO1 [PMID 32240679]; TGFB1 [PMID 32240679].
UBE2I controls production of cholesterol [PMID 33677747].
UBE2I has its expression controlled by FGF2 [PMID 37664457]; MIR590 [PMID 33677747]; NOG [PMID 27188386]; PPARA [PMID 19710929].
UBE2I has its state changed by ABCC1 [PMID 12018890, 20378816, 23052202]; ADIPOQ [PMID 15666801, 19081562]; AKR1C3 [PMID 15666801, 19010312, 20036328]; AQP9 [PMID 15336539, 16968895, 19100828, 20378816, 23563754, 25953102]; BMP15 [PMID 15666801, 22366471]; BMP2 [PMID 15666801, 23313114]; CGA [PMID 15666801, 19501113, 20378682, 22451503]; CGB3 [PMID 8263139, 15666801, 18191855, 19368227, 20130263, 22429990 and 2 more]; CGB5 [PMID 8263139, 15666801, 18191855, 19368227, 20130263, 22429990 and 2 more]; CGB8 [PMID 8263139, 15666801, 18191855, 19368227, 20130263, 22429990 and 2 more]; COMT [PMID 15288375, 15666801]; CSF3 [PMID 20378816, 22940758]; CYP19A1 [PMID 9435150, 15666801, 16024248, 16030167, 16054388, 16569475 and 4 more]; CYP1A1 [PMID 15666801, 31374317]; CYP2C19 [PMID 9714305, 15666801]; ESR1 [PMID 15666801, 16061840]; ESRRA [PMID 15666801, 20351196]; FGF8 [PMID 15666801]; FGF9 [PMID 15666801, 22798350]; FSHB [PMID 8263139, 15666801, 17028438, 18535249, 19081562, 19501113 and 12 more]; GDF9 [PMID 15666801, 22366471]; HSD17B1 [PMID 15666801, 16054388, 18855374]; HSD17B12 [PMID 15666801, 16166196, 17280614, 17641292]; HSD17B2 [PMID 15666801, 16054388]; HSD17B4 [PMID 15666801, 16054388].
UBE2I has its state changed by HSD17B7 [PMID 15666801, 16054388]; IGF1 [PMID 15666801, 17656051, 19081562, 21239528, 21315524, 22798350 and 2 more]; IGF2 [PMID 15666801, 24055520]; LHB [PMID 8263139, 15666801, 19394185, 23433069]; NAMPT [PMID 15666801, 23315983]; PRL [PMID 2943108, 12650681, 15666801]; SLC2A1 [PMID 17064664, 20378816]; SULT1E1 [PMID 15666801]; TGFB1 [PMID 15666801, 18635743]; TNF [PMID 15666801, 16030167].
UBE2I is affected by 1-chloro-2,4-dinitrobenzene; 17beta-estradiol [PMID 15666801]; 2-naphthylamine [PMID 18247414]; Arsenic [PMID 25304211]; Arsenic Trioxide [PMID 20378816]; CGP 52608 [PMID 28238834]; Copper [PMID 20931265]; Nicotine [PMID 18247414]; Vincristine [PMID 23649840]; aflatoxin B1 [PMID 27153756]; all-trans-retinoic acid [PMID 23724009]; benzo[a]pyrene [PMID 18247414, 27901495]; bilirubin IXalpha [PMID 20196124]; bisphenol A [PMID 25181051, 30426790, 33221593, 34186270]; cocaine [PMID 12629581]; dorsomorphin [PMID 27188386]; doxorubicin [PMID 29803840]; endosulfan [PMID 30426790]; ivermectin [PMID 32959892]; lipopolysaccharide [PMID 33677747]; methotrexate [PMID 24449571]; methylarsonous acid [PMID 23487506]; methylmercury chloride [PMID 20061341, 28001369]; phenylmercury acetate [PMID 26272509, 27188386]; pirinixic acid [PMID 19710929].
UBE2I is affected by rigosertib [PMID 27150054]; sunitinib [PMID 31533062]; thiosemicarbazone [PMID 20931265]; trichostatin A [PMID 26272509, 27188386]; valproic acid [PMID 23179753, 29154799]; vorinostat [PMID 20543569]; zinc sulfate [PMID 12756304].
UBE2I is in a complex with ESR1; MYB; PML; RORA.